Regulator: LEF1 (lymphoid enhancer binding factor 1)
Organism: Homo sapiens
Source: CollecTRI2
Regulator class: DNA-binding transcription factor
Content: signed links from curated resources and from text mining of abstracts (ExTRI2); counts in brackets are statements of an increase or a decrease

Activated targets (164):
- ABCG2: ExTRI2; PMID 32492961
- ACAD9: ExTRI2; PMID 31623618
- ADA: ExTRI2, TFactS (2 up, 0 down); PMID 9016677
- ADAMTS5: ExTRI2; PMID 22513174
- AR: ExTRI2, TRRUST, TFactS, NTNU Curated, DoRothEA_A (7 up, 0 down); PMID 19351848, 16474850, 16741972, 28670499
- ASCL2: ExTRI2 (2 up, 0 down); PMID 16568095, 30706227
- AXIN2: ExTRI2 (2 up, 0 down); PMID 35152538, 22261717, 32933177, 32824603
- BCL2: ExTRI2, TFactS (3 up, 0 down); PMID 17404573, 12782598, 16288908, 35152538, 21795403, 35251139, 29138985
- BIRC5: ExTRI2, TRRUST, TFactS, GEREDB, DoRothEA_A (3 up, 0 down); PMID 19620402, 11517919, 16288908, 17005722, 17063141
- BMP4: ExTRI2, Pavlidis2021 (4 up, 0 down); PMID 12502739, 30778164, 20883686
- CACNA1G: ExTRI2, GOA, GEREDB, NTNU Curated (4 up, 0 down); PMID 20371816
- CAV1: ExTRI2; PMID 32492961
- CCL14: ExTRI2; PMID 29472529
- CCN4: ExTRI2; PMID 34127813
- CCNA1: NTNU Curated; PMID 17885813
- CCNA2: ExTRI2; PMID 17885813
- CCND1: ExTRI2, TRRUST, TFactS, SIGNOR, NTNU Curated, Pavlidis2021, DoRothEA_A (31 up, 4 down); PMID 10318916, 19620402, 19653274, 12748295, 15798764, 17360796, 17666529, 17885813 and 32 more
- CCND2 (cyclin D2): ExTRI2; PMID 30778164, 37868974
- CD19: ExTRI2, TFactS; PMID 24421386
- CD274: ExTRI2 (2 up, 0 down); PMID 34923044, 35609735
- CDH2: ExTRI2 (2 up, 0 down); PMID 28670499, 29138985
- CDX1: ExTRI2, TFactS, NTNU Curated, DoRothEA_A (7 up, 0 down); PMID 11997022, 12446687, 10934025, 15143193
- CDX4: ExTRI2, TFactS, Pavlidis2021 (2 up, 0 down); PMID 16309666
- CELA2A: Pavlidis2021 (3 up, 0 down); PMID 14594802
- CHEK1 (checkpoint kinase 1): ExTRI2; PMID 33932322
- CLDN2: ExTRI2, TRRUST, TFactS, SIGNOR, GEREDB, NTNU Curated, DoRothEA_A (9 up, 0 down); PMID 14751232, 30250524
- COL1A1: Pavlidis2021; PMID 19650108
- COL2A1: ExTRI2, Pavlidis2021 (6 up, 0 down); PMID 22815835
- CTNNAL1: ExTRI2, NTNU Curated (6 up, 0 down); PMID 22359570
- CTNNB1: ExTRI2, TRRUST, TFactS, NTNU Curated, DoRothEA_A (11 up, 1 down); PMID 11326276, 19360103, 37657935, 32933177, 29138985, 11986304, 33398088, 11564756 and 3 more
- CXCL8 (C-X-C motif chemokine ligand 8): ExTRI2 (2 up, 0 down); PMID 32818703
- CXCR4: ExTRI2, Pavlidis2021 (2 up, 0 down); PMID 23257686, 22639890
- DCLK1 (doublecortin like kinase 1): ExTRI2; PMID 30446587
- DCT: ExTRI2, TFactS, NTNU Curated, DoRothEA_A (9 up, 0 down); PMID 1999537, 12032083, 12753399, 22427932, 26580798
- DDR2: ExTRI2 (2 up, 0 down); PMID 28754957
- DHRS2: ExTRI2 (3 up, 0 down); PMID 32586085
- DLL1: ExTRI2, TFactS, NTNU Curated, Pavlidis2021 (4 up, 0 down); PMID 15545629
- DSC2: ExTRI2; PMID 23652796
- DSPP: ExTRI2 (3 up, 0 down); PMID 29741358, 23611378, 20425127
- E2F1: ExTRI2, TFactS (3 up, 0 down); PMID 17980157
- EDA: ExTRI2, TRRUST, TFactS, NTNU Curated, DoRothEA_A (2 up, 0 down); PMID 12039047, 15013427, 11973284
- EGFR: ExTRI2; PMID 36869126
- ELANE: ExTRI2, TRRUST, TFactS, SIGNOR, GEREDB, NTNU Curated, DoRothEA_A (13 up, 1 down); PMID 14594802, 19620402, 17360796
- EN1: ExTRI2; PMID 12397090
- ENAM: ExTRI2, NTNU Curated, Pavlidis2021 (4 up, 0 down); PMID 20599763
- EPHB3: TFactS; PMID 12782598, 12408869
- FAIM2: ExTRI2, GEREDB, NTNU Curated (4 up, 0 down); PMID 20336373
- FASLG: ExTRI2, NTNU Curated (3 up, 0 down); PMID 22022540, 27090258
- FGF10: ExTRI2; PMID 12490567
- FGF18: ExTRI2, NTNU Curated; PMID 17158875
- FGF3: Pavlidis2021; PMID 12502739
- FGF4: ExTRI2, Pavlidis2021 (2 up, 0 down); PMID 12502739
- FGF8: ExTRI2; PMID 10090727
- FMOD: ExTRI2; PMID 31824307
- FN1: ExTRI2, GEREDB, NTNU Curated (6 up, 0 down); PMID 17452626, 23677615, 20123964, 22720799, 12428226
- FOXG1: ExTRI2; PMID 26459142
- FOXJ1: ExTRI2, NTNU Curated (3 up, 0 down); PMID 18723525
- FOXN1: TFactS; PMID 12379851
- FOXP2: ExTRI2 (2 up, 0 down); PMID 18950487
- FST: ExTRI2, SIGNOR, NTNU Curated (4 up, 0 down); PMID 24344199
- FZD2: ExTRI2; PMID 33292271
- GATA3: ExTRI2; PMID 25897173
- GIP: ExTRI2, NTNU Curated (2 up, 0 down); PMID 19582394, 25091498
- GLRX3: ExTRI2; PMID 33539420
- H2AX: ExTRI2, NTNU Curated (2 up, 0 down); PMID 22431734
- HAS2: ExTRI2; PMID 26699196
- HES1: ExTRI2; PMID 24098538
- HES7: ExTRI2, Pavlidis2021; PMID 23326414
- HIF1A: ExTRI2; PMID 29369172
- HMGB1: ExTRI2; PMID 37347224
- HNF4A (hepatocyte nuclear factor 4 alpha): ExTRI2; PMID 23966864
- HOXC13: ExTRI2 (2 up, 0 down); PMID 30139327
- HPSE: ExTRI2; PMID 27595937
- ID1: ExTRI2 (2 up, 0 down); PMID 31296250, 19796237
- IKZF3: ExTRI2; PMID 24421386
- IKZF4: ExTRI2; PMID 30837262
- IL18 (interleukin 18): ExTRI2; PMID 33689862
- IL6: ExTRI2 (2 up, 0 down); PMID 34127813, 37347224
- IL7: ExTRI2; PMID 25897173
- IL7R: ExTRI2; PMID 25897173
- INHA (inhibin subunit alpha): TFactS; PMID 12732619, 12861022
- ISL1: ExTRI2 (3 up, 0 down); PMID 24610003
- IZUMO1R: ExTRI2; PMID 30837262
- JAG1: ExTRI2 (2 up, 0 down); PMID 27760204, 23630438
- JPX: ExTRI2 (2 up, 0 down); PMID 37106379
- KRT14: ExTRI2; PMID 26566868, 11782404
- KRT17: ExTRI2; PMID 9786956
- KRT18: ExTRI2; PMID 35628310
- KRT19: ExTRI2; PMID 26566868
- KRT31: ExTRI2; PMID 15140206
- KRT7: ExTRI2; PMID 26566868
- LDHA: ExTRI2; PMID 34743698
- LEF1: NTNU Curated (3 up, 0 down); PMID 15728254, 24394665
- LGR5: ExTRI2; PMID 32824603, 27433921
- LINC01278 (long independently transcribed non-coding RNA 1278): ExTRI2 (2 up, 0 down); PMID 34273985
- LYVE1 (lymphatic vessel endothelial hyaluronan receptor 1): ExTRI2; PMID 16474850
- MACC1: ExTRI2; PMID 30082743
- MARK4: ExTRI2; PMID 11326310
- MECOM (MDS1 and EVI1 complex locus): ExTRI2 (4 up, 0 down); PMID 27908728
- MEPE: ExTRI2 (3 up, 0 down); PMID 22213482
- MESP2: Pavlidis2021; PMID 15545629
- MIR150 (microRNA 150): ExTRI2; PMID 27285761
- MITF: ExTRI2, TRRUST, NTNU Curated, DoRothEA_A (11 up, 0 down); PMID 12048204, 10747853, 26580798, 29531335, 21519923, 12753399
- MLLT10: TFactS; PMID 15979100
- MMP13 (matrix metallopeptidase 13): ExTRI2, GEREDB, NTNU Curated, Pavlidis2021 (14 up, 0 down); PMID 17971297, 19783677, 28389425
- MMP2: ExTRI2, NTNU Curated (5 up, 0 down); PMID 22168911, 24098538, 27130465, 31848806
- MMP7: ExTRI2, TRRUST, TFactS, NTNU Curated, Pavlidis2021, DoRothEA_A (10 up, 4 down); PMID 11158322, 22686279, 12782598, 11943708, 12200448, 15457508, 10514384, 12958188 and 2 more
- MMP9: ExTRI2 (3 up, 0 down); PMID 24098538, 30452118, 26888969, 22766851, 31848806
- MRE11: HTRI, NTNU Curated; PMID 20956948
- MSX2: ExTRI2, GEREDB, NTNU Curated, Pavlidis2021 (9 up, 0 down); PMID 14551209, 17068080, 26427715
- MYC: ExTRI2, TRRUST, TFactS, SIGNOR, NTNU Curated, Pavlidis2021, DoRothEA_A (19 up, 3 down); PMID 19620402, 19653274, 17132729, 18202148, 17360796, 25942645, 35152538, 36603684 and 21 more
- MYCBP: ExTRI2, TRRUST, TFactS, NTNU Curated, DoRothEA_A (6 up, 0 down); PMID 15979100, 29552163, 31385398
- MYF5: TFactS, SIGNOR (3 up, 0 down); PMID 16936075
- MYOD1: ExTRI2; PMID 11856745
- NANOG: ExTRI2, HTRI, NTNU Curated (3 up, 0 down); PMID 21689639, 20659708
- NCAM1 (neural cell adhesion molecule 1): ExTRI2, TFactS, SIGNOR, NTNU Curated, Pavlidis2021 (4 up, 0 down); PMID 11696550
- NLK (nemo like kinase): ExTRI2; PMID 24019581
- NOTCH1: ExTRI2, Pavlidis2021 (2 up, 0 down); PMID 15545629, 30696957, 19000719
- NOTCH2: ExTRI2 (2 up, 0 down); PMID 30696957, 21437251
- NPPA: ExTRI2, NTNU Curated; PMID 19799869, 36302622, 35029280
- NPPC: ExTRI2, TFactS (2 up, 0 down); PMID 12475749
- NR1I2 (nuclear receptor subfamily 1 group I member 2): ExTRI2, Pavlidis2021 (5 up, 0 down); PMID 25265064
- NRCAM: ExTRI2, TRRUST, TFactS, DoRothEA_A (4 up, 0 down); PMID 12183361
- OCA2: ExTRI2, TRRUST, SIGNOR (3 up, 0 down); PMID 22234890
- PAX5: ExTRI2, GEREDB; PMID 12244173, 24421386
- PITX2: ExTRI2, TFactS, SIGNOR, Pavlidis2021 (5 up, 0 down); PMID 19850024, 20960542, 17785445, 15728254, 23515314, 15888552, 23349981
- PLG: ExTRI2; PMID 29120400
- PMEPA1: ExTRI2 (2 up, 0 down); PMID 26590303
- POU5F1: ExTRI2, Pavlidis2021 (4 up, 0 down); PMID 20659708, 30411085
- PPARD: ExTRI2; PMID 31623618, 35783534
- PPME1: ExTRI2; PMID 31714894
- PRL: ExTRI2, TRRUST; PMID 17240357
- PROM1: ExTRI2; PMID 25128061
- PSMD4: ExTRI2, NTNU Curated; PMID 17459097
- PTCH1: ExTRI2; PMID 12917489
- PTGS2: ExTRI2, GEREDB, NTNU Curated, Pavlidis2021 (10 up, 0 down); PMID 17945188, 19783677, 34127813, 10834941
- RAG2: ExTRI2, TRRUST, TFactS, GOA, NTNU Curated, Pavlidis2021, DoRothEA_A (11 up, 0 down); PMID 12244173, 15094381
- RBPJ: ExTRI2; PMID 24098538
- RUNX2: ExTRI2, TFactS, NTNU Curated (2 up, 2 down); PMID 16575901, 16043491, 12551949, 17885813, 31251564, 16267835
- S100A6: NTNU Curated; PMID 22560296
- SALL4: NTNU Curated; PMID 16899215
- SELL: ExTRI2; PMID 36484736
- SFTPC: ExTRI2; PMID 15186480
- SHH: ExTRI2, Pavlidis2021 (5 up, 1 down); PMID 12502739, 17284610, 26566868, 16678815, 20883686
- SKP2: ExTRI2, TRRUST, NTNU Curated; PMID 19174556
- SNAI1: ExTRI2 (2 up, 0 down); PMID 30411085, 28670499
- SNAI2: ExTRI2, TRRUST, GEREDB, NTNU Curated, DoRothEA_A (6 up, 0 down); PMID 20128911, 16179074, 30411085, 22436613, 23677615
- SP1: GEREDB; PMID 7657162
- TBX5: ExTRI2; PMID 12490567
- TBXT: TFactS, GEREDB; PMID 15292219, 16139800, 14557550, 12032083, 18948405, 12234972, 15579438, 10953028 and 3 more
- TCF3: ExTRI2, TRRUST, DoRothEA_A; PMID 8479911, 27044748
- TGFBR2: ExTRI2 (3 up, 0 down); PMID 36153326
- TNFRSF11B: ExTRI2, NTNU Curated (2 up, 0 down); PMID 16326388
- TP53: ExTRI2; PMID 17409394
- TRAJ60: ExTRI2 (19 up, 0 down); PMID 1827423, 7774816, 9106660, 9119227, 7651541, 8223476, 9119228, 9371763 and 4 more
- TRBV20OR9-2: ExTRI2 (2 up, 1 down); PMID 9751710, 15699141, 2083253
- TWIST1: ExTRI2; PMID 30411085
- TYR: ExTRI2, Pavlidis2021 (2 up, 0 down); PMID 26580798
- UTP3: ExTRI2, NTNU Curated (3 up, 0 down); PMID 21544627
- VEGFA (vascular endothelial growth factor A): ExTRI2 (2 up, 0 down); PMID 27035511, 27130465, 30980943, 27535218
- VIM: ExTRI2, NTNU Curated (5 up, 0 down); PMID 22552774, 28670499, 32492961, 17452626
- WNT10A: ExTRI2; PMID 12502739
- WNT3A: ExTRI2; PMID 29138985
- ZEB2: ExTRI2; PMID 22436613

Repressed targets (69):
- IFNG (interferon gamma): ExTRI2; PMID 30837262
- SLC16A1 (solute carrier family 16 member 1): ExTRI2; PMID 27729975
- CDH1 (cadherin 1): ExTRI2, NTNU Curated, Pavlidis2021 (1 up, 16 down); PMID 17452626, 22933707, 8892228, 11854293, 11440173, 19653274, 29138985, 19360357
- DSG4 (desmoglein 4): ExTRI2, TRRUST, SIGNOR, GEREDB, Pavlidis2021 (0 up, 7 down); PMID 19683850
- APP (amyloid beta precursor protein): TFactS; PMID 15979100
- APC (APC regulator of Wnt signaling pathway): ExTRI2; PMID 11854293
- MSX1 (msh homeobox 1): ExTRI2 (1 up, 1 down); PMID 20425127, 24844359
- PPARG (peroxisome proliferator activated receptor gamma): ExTRI2; PMID 36611960
- SOX17 (SRY-box transcription factor 17): ExTRI2; PMID 20802155
- CEBPA (CCAAT enhancer binding protein alpha): ExTRI2, TRRUST, SIGNOR (3 up, 1 down); PMID 19620402, 17360796, 17063141, 36611960
- SPP1 (secreted phosphoprotein 1): ExTRI2, TFactS, GEREDB, NTNU Curated (6 up, 2 down); PMID 19901966, 14990565, 30250524, 16204248, 19184984
- CASP3 (caspase 3): ExTRI2; PMID 29138985
- RORC (RAR related orphan receptor C): ExTRI2; PMID 27111144
- EPHB2 (EPH receptor B2): ExTRI2, TFactS (1 up, 1 down); PMID 12408869, 27504909
- ROCK1 (Rho associated coiled-coil containing protein kinase 1): TFactS; PMID 15979100
- TNFRSF8 (TNF receptor superfamily member 8): ExTRI2 (0 up, 2 down); PMID 18445004
- LATS2 (large tumor suppressor kinase 2): ExTRI2; PMID 37553362
- CD1D (CD1d molecule): ExTRI2, TRRUST, NTNU Curated, DoRothEA_A (1 up, 8 down); PMID 20363964, 15100293, 23974196
- NEUROG2 (neurogenin 2): ExTRI2; PMID 17916349
- ESR1 (estrogen receptor 1): ExTRI2, TRRUST, GOA (2 up, 2 down); PMID 18794125, 37197086
- SOX2 (SRY-box transcription factor 2): ExTRI2, NTNU Curated (0 up, 3 down); PMID 24487391, 23712846
- GLI2 (GLI family zinc finger 2): ExTRI2; PMID 16678815
- EOMES (eomesodermin): ExTRI2; PMID 17916349
- HDAC1 (histone deacetylase 1): ExTRI2; PMID 18851995
- EREG (epiregulin): ExTRI2; PMID 18794125
- TCF4 (transcription factor 4): ExTRI2, TRRUST (2 up, 1 down); PMID 19174556, 32933177, 21599871, 21464545
- CYLD (CYLD lysine 63 deubiquitinase): ExTRI2, TRRUST, NTNU Curated, Pavlidis2021 (0 up, 10 down); PMID 22157808, 24577083, 34269120
- FABP5 (fatty acid binding protein 5): ExTRI2; PMID 18805411
- RNF8 (ring finger protein 8): ExTRI2; PMID 22431734
- AXIN1 (axin 1): ExTRI2, GEREDB (0 up, 2 down); PMID 11854293
- NFIX (nuclear factor I X): ExTRI2; PMID 29472529
- DSC3 (desmocollin 3): ExTRI2; PMID 23652796
- FGF7 (fibroblast growth factor 7): ExTRI2; PMID 16678815
- SOX9 (SRY-box transcription factor 9): ExTRI2 (1 up, 1 down); PMID 22769578, 35594394
- CTLA4 (cytotoxic T-lymphocyte associated protein 4): ExTRI2, TRRUST, NTNU Curated (2 up, 1 down); PMID 16297665, 33372138
- IHH (Indian hedgehog signaling molecule): ExTRI2 (1 up, 1 down); PMID 12917489, 16678815
- PAX6 (paired box 6): ExTRI2; PMID 17916349
- CDCP1 (CUB domain containing protein 1): ExTRI2 (1 up, 3 down); PMID 32555380, 32929217
- MIR182 (microRNA 182): ExTRI2; PMID 24335145
- OVOL1 (ovo like transcriptional repressor 1): ExTRI2, TFactS, GEREDB, Pavlidis2021 (4 up, 1 down); PMID 11983900, 17049212
- TMEM8B (transmembrane protein 8B): ExTRI2 (0 up, 2 down); PMID 21464545
- POU1F1 (POU class 1 homeobox 1): ExTRI2, NTNU Curated (1 up, 5 down); PMID 20807761
- MIR185 (microRNA 185): ExTRI2; PMID 31217502
- CASP4 (caspase 4): TFactS; PMID 15979100
- ADAM2 (ADAM metallopeptidase domain 2): TFactS; PMID 15979100
- PLIN1 (perilipin 1): ExTRI2; PMID 36611960
- FOXP3 (forkhead box P3): ExTRI2; PMID 27111144
- DSP (desmoplakin): ExTRI2, TFactS, DoRothEA_A (0 up, 2 down); PMID 15979100, 20425127
- CD4 (CD4 molecule): ExTRI2, NTNU Curated (0 up, 6 down); PMID 24836425, 27111144, 24847765
- CCL7 (C-C motif chemokine ligand 7): TRRUST, TFactS, CytReg, DoRothEA_A (2 up, 1 down); PMID 11118053
- FABP4 (fatty acid binding protein 4): ExTRI2; PMID 36611960
- COL10A1 (collagen type X alpha 1 chain): ExTRI2, NTNU Curated (1 up, 1 down); PMID 22513174, 35929139
- BGLAP (bone gamma-carboxyglutamate protein): ExTRI2, TFactS, GEREDB, NTNU Curated, Pavlidis2021 (4 up, 9 down); PMID 12551949, 21270130, 16267835, 19650108, 20425127
- ITGB1 (integrin subunit beta 1): ExTRI2, TFactS; PMID 15979100, 22720799
- BAX (BCL2 associated X, apoptosis regulator): ExTRI2; PMID 29138985
- PDCD1 (programmed cell death 1): ExTRI2; PMID 37741305
- IL4 (interleukin 4): ExTRI2, SIGNOR, CytReg, NTNU Curated, Pavlidis2021 (2 up, 10 down); PMID 18579517
- IL5 (interleukin 5): ExTRI2, GEREDB; PMID 18445004
- LAG3 (lymphocyte activating 3): ExTRI2 (0 up, 2 down); PMID 33372138, 37741305
- MIR96 (microRNA 96): ExTRI2; PMID 24335145
- LIMA1 (LIM domain and actin binding 1): TFactS; PMID 15979100
- CRABP2 (cellular retinoic acid binding protein 2): ExTRI2; PMID 18805411
- MIR183 (microRNA 183): ExTRI2; PMID 24335145
- COL11A1 (collagen type XI alpha 1 chain): ExTRI2, GEREDB, NTNU Curated, Pavlidis2021 (7 up, 1 down); PMID 18280717
- BCL6 (BCL6 transcription repressor): ExTRI2; PMID 26214741
- DKK1 (dickkopf Wnt signaling pathway inhibitor 1): ExTRI2, Pavlidis2021 (3 up, 2 down); PMID 25545010
- TCF7 (transcription factor 7): ExTRI2; PMID 30837262
- PRDM1 (PR/SET domain 1): ExTRI2; PMID 36289911, 30837262
- CR2 (complement C3d receptor 2): ExTRI2; PMID 31405607, 32703426

Targets with no sign in the literature, given a positive sign by the database's default rules (62):
- ADAMTS19 (ADAM metallopeptidase with thrombospondin type 1 motif 19): ExTRI2; PMID 31844321
- ALX4 (ALX homeobox 4): ExTRI2; PMID 30250524, 11696550
- ARC (activity regulated cytoskeleton associated protein): ExTRI2; PMID 33431799
- ATF6 (activating transcription factor 6): ExTRI2; PMID 29483204
- C1S (complement C1s): ExTRI2; PMID 27613243
- CALD1 (caldesmon 1): ExTRI2; PMID 27613243
- CAPN2 (calpain 2): ExTRI2; PMID 31848806
- CCN2 (cellular communication network factor 2): ExTRI2; PMID 29408622
- CCR5 (C-C motif chemokine receptor 5): ExTRI2, TFactS; PMID 12913253
- CD3D (CD3 delta subunit of T-cell receptor complex): ExTRI2; PMID 2083253
- CD44 (CD44 molecule (IN blood group)): ExTRI2; PMID 32765792
- CDKN1A (cyclin dependent kinase inhibitor 1A): Pavlidis2021; PMID 18202148
- CDKN2A (cyclin dependent kinase inhibitor 2A): HTRI; PMID 19340300
- CEACAM3 (CEA cell adhesion molecule 3): ExTRI2; PMID 26566868
- CHGA (chromogranin A): ExTRI2, TRRUST, NTNU Curated; PMID 21551321
- CYP19A1 (cytochrome P450 family 19 subfamily A member 1): ExTRI2; PMID 36902090
- DKK4 (dickkopf Wnt signaling pathway inhibitor 4): ExTRI2, NTNU Curated; PMID 17397822
- DLX3 (distal-less homeobox 3): ExTRI2; PMID 25530217
- DUSP22 (dual specificity phosphatase 22): ExTRI2; PMID 35941721
- EDAR (ectodysplasin A receptor): ExTRI2; PMID 11973284
- ELOVL3 (ELOVL fatty acid elongase 3): ExTRI2; PMID 21938009
- ENPP2 (ectonucleotide pyrophosphatase/phosphodiesterase 2): ExTRI2; PMID 31805399
- EPCAM (epithelial cell adhesion molecule): ExTRI2; PMID 29958886
- FUT8 (fucosyltransferase 8): ExTRI2; PMID 34021424
- GATA6 (GATA binding protein 6): ExTRI2; PMID 30886049
- GRK5 (G protein-coupled receptor kinase 5): ExTRI2; PMID 25502513
- HDAC4 (histone deacetylase 4): ExTRI2; PMID 23747726
- HERC2 (HECT and RLD domain containing E3 ubiquitin protein ligase 2): ExTRI2, TRRUST; PMID 22234890
- HESX1 (HESX homeobox 1): ExTRI2; PMID 19799869
- HK1 (hexokinase 1): ExTRI2; PMID 9701517
- HOTAIR (HOX transcript antisense RNA): ExTRI2; PMID 25883211
- ID3 (inhibitor of DNA binding 3): ExTRI2; PMID 32760207
- IDO1 (indoleamine 2,3-dioxygenase 1): ExTRI2, NTNU Curated; PMID 21980470
- IGF2R (insulin like growth factor 2 receptor): ExTRI2; PMID 31480672
- IL2 (interleukin 2): TFactS
- ITGB5 (integrin subunit beta 5): ExTRI2; PMID 27613243
- KRTAP15-1 (keratin associated protein 15-1): ExTRI2; PMID 10446281
- LCK (LCK proto-oncogene, Src family tyrosine kinase): ExTRI2; PMID 2083253
- MANBA (mannosidase beta): ExTRI2; PMID 30528300
- MESP1 (mesoderm posterior bHLH transcription factor 1): Pavlidis2021; PMID 23417899
- MYB (MYB proto-oncogene, transcription factor): GEREDB; PMID 12244173
- NEUROG1 (neurogenin 1): ExTRI2, NTNU Curated; PMID 15031118
- NFKB1 (nuclear factor kappa B subunit 1): ExTRI2; PMID 30528300
- NOL3 (nucleolar protein 3): TFactS
- NOS2 (nitric oxide synthase 2): ExTRI2, NTNU Curated; PMID 11935128
- NR4A1 (nuclear receptor subfamily 4 group A member 1): ExTRI2; PMID 28674186
- NT5E (5'-nucleotidase ecto): TRRUST, TFactS, DoRothEA_A; PMID 10428853
- PANK2 (pantothenate kinase 2): ExTRI2; PMID 25502513
- PGK1 (phosphoglycerate kinase 1): TFactS
- PHB1 (prohibitin 1): ExTRI2; PMID 28440457
- PITX3 (paired like homeodomain 3): ExTRI2; PMID 33195246
- PROX1 (prospero homeobox 1): ExTRI2; PMID 26477307
- PTGIS (prostaglandin I2 synthase): ExTRI2; PMID 24780398
- SCGB1A1 (secretoglobin family 1A member 1): ExTRI2; PMID 10498680
- SGPP1 (sphingosine-1-phosphate phosphatase 1): TFactS
- SNAP25 (synaptosome associated protein 25): NTNU Curated; PMID 18194215
- SOX3 (SRY-box transcription factor 3): GEREDB; PMID 17050627
- TCF7L1 (transcription factor 7 like 1): TFactS
- TNF (tumor necrosis factor): ExTRI2; PMID 30307772
- TP63 (tumor protein p63): NTNU Curated; PMID 18615589
- VDR (vitamin D receptor): ExTRI2; PMID 19184984
- WNT1 (Wnt family member 1): ExTRI2; PMID 28231299
